Chlorpyrifos
Rana temporaria, Comparative Toxicogenomics Database, MeSH D004390

Effects on cell and tissue processes:
- Chlorpyrifos results in increased negative regulation of ATPase-coupled calcium transmembrane transporter activity, in Muscle Fibers, Skeletal (PMID 29227609)
- Chlorpyrifos results in increased positive regulation of membrane permeability, in Muscle Fibers, Skeletal, Sarcoplasmic Reticulum (PMID 29227609)
- Chlorpyrifos results in decreased skeletal muscle contraction, in Muscle Fibers, Skeletal, Sarcoplasmic Reticulum (PMID 29227609)
